Pathway figure: Follistatin-like protein 3 in human non-tumor pathophysiologies and cancers
Paper: Roles of follistatin-like protein 3 in human non-tumor pathophysiologies and cancers. Shifeng Tian, et al. Front Cell Dev Biol. 2022;10:953551. PMC9619213, F2
Text mining of the figure suggests these Homo sapiens genes: ADAM12, SMAD3, SMAD2, FSTL3, SIRT1, MMP9, MMP2, IL1B, CD36, YAP1, LBX2-AS1, DSCAM-AS1, CTNNB1

Caption: Roles of FSTL3 in non-tumor pathophysiologies and cancers. (A). FSTL3 can bind to ADAM12 and promote bone formation. (B). Myostatin promotes trophoblastic invasion by activating the ALK5-SMAD2/3 signaling pathway and activated SMAD2/3 pathway can increase the expression of FSTL3. (C). FSTL3 inhibits AKT phosphorylation, decreases β-catenin expression, and inhibits cell growth. Additionally, FSTL3 inhibits AKT-mediated activation of zyxin and SIRT1, thereby reducing antiaging effects. (D). FSTL3 inhibits activin A expression, which decreases the expression of Bcl-2. (E). FSTL3 may be induced by oxLDL, upregulates CD36 and LOX-1 and promote MMP9, MCP-1, and IL-1b expression, cause lipid accumulation and inflammatory development, and promotes the development of atherosclerosis. (F). In cancer cells, FSTL3 can serve as a bridging molecule in the crosstalk between YAP1 and β-catenin signaling pathways. The activation of YAP1 can induce FSTL3 expression, and high expression of FSTL3 then activates β-catenin signaling pathways and promotes invasion, migration and metastasis of cancer cells. (G). DSCAM-AS1 and LBX2-AS1 positively regulate the expression of FSTL3 and promote proliferation and migration, and miR-486-5P negatively regulates the expression of FSTL3. Grey components indicate unknown receptors. Colored helical structures represent nuclei. Question marks represent unknown pathways or receptors.
